Pathway: protein glycosylation
Organism: Coccidioides immitis (strain RS) (Valley fever fungus)

Class: Protein modification

Member: Dolichyl pyrophosphate Glc1Man9GlcNAc2 alpha-1,3-glucosyltransferase, gene ALG8, UniProt Q1DJR8, EC 2.4.1.265
  an alpha-D-Glc-(1->3)-alpha-D-Man-(1->2)-alpha-D-Man-(1->2)-alpha-D-Man-(1->3)-[alpha-D-Man-(1->2)-alpha-D-Man-(1->3)-[alpha-D-Man-(1->2)-alpha-D-Man-(1->6)]-alpha-D-Man-(1->6)]-beta-D-Man-(1->4)-beta-D-GlcNAc-(1->4)-alpha-D-GlcNAc-diphospho-di-trans,poly-cis-dolichol + a di-trans,poly-cis-dolichyl beta-D-glucosyl phosphate => an alpha-D-Glc-(1->3)-alpha-D-Glc-(1->3)-alpha-D-Man-(1->2)-alpha-D-Man-(1->2)-alpha-D-Man-(1->3)-[alpha-D-Man-(1->2)-alpha-D-Man-(1->3)-[alpha-D-Man-(1->2)-alpha-D-Man-(1->6)]-alpha-D-Man-(1->6)]-beta-D-Man-(1->4)-beta-D-GlcNAc-(1->4)-alpha-D-GlcNAc-diphospho-di-trans,poly-cis-dolichol + a di-trans,poly-cis-dolichyl phosphate + H(+) [RHEA:31307]
  Location: Endoplasmic reticulum membrane; Multi-pass membrane protein
  Evidence for the pathway: by similarity
